Pathway figure: Schematic for the function and mechanism of miR-363-3p in CHD
Paper: microRNA-363-3p reduces endothelial cell inflammatory responses in coronary heart disease via inactivation of the NOX4-dependent p38 MAPK axis. Tao Zhou, et al. Aging (Albany NY). 2021 Apr 30;13(8):11061-11082. PMC8109087, Figure 11
Candidate Homo sapiens genes, from OCR of the figure and alias matching: NOX4, MAPK14, MAPK3, MAPK8, MAPK11, MAPK13, MAPK12, MAPK1, MAPK9, MAPK10, MAK, CLU, AKR1C4, C2

Caption: A schematic for the function and mechanism of miR-363-3p in CHD. miR-363-3p targets NOX4 and disrupts the p38 MAPK/ signaling pathway, which consequently reduces the apoptosis of CAECs, oxidative stress injury and the expression of inflammatory factors in CAECs, thus protecting CAECs against CHD.
